Organism: Shewanella halifaxensis HAW-EB4
Source: RegPrecise 3
Regulator type: Transcription factor
Regulation mode: repressor
Size: 2 genes in 1 operons
Method: comparative genomics reconstruction; positions are relative to the first gene's start codon

Regulated operons:
- hcp-hcr. Site: ACATGTAAATAATATGCATGA at -13 (score 5.6). Genes: hcp (Shal_1103): Hydroxylamine reductase (EC 1.7.-.-); hcr (Shal_1104): NADH oxidoreductase hcr (EC 1.-.-.-).

Regulon: NsrR regulon
Biological process: Nitrosative stress response
Effector: Nitric oxide
Regulator family: Rrf2
Regulator locus tag: Shal_0039
Regulog: NsrR - Shewanellaceae
